Organism: Homo sapiens

Ligands in cell-cell communication lists:
- AMH (Anti-Muellerian hormone): listed by Cellinker (via LIANA), LIANA consensus, NicheNet v2
- BMP4 (Bone morphogenetic protein 4): listed by Cellinker (via LIANA), LIANA consensus, NicheNet v2

Receptor: GREM2
Protein name: Gremlin-2